L-histidine degradation into L-glutamate in Staphylococcus aureus (strain MRSA252)

Class: Amino-acid degradation

Sub-pathway: N-formimidoyl-L-glutamate from L-histidine
Step 1 of 3: Histidine ammonia-lyase, gene hutH (SAR0008), UniProt Q6GKT7, EC 4.3.1.3
  L-histidine = trans-urocanate + NH4(+) [RHEA:21232]
  Location: Cytoplasm
  Evidence for the pathway: by sequence model
Step 2 of 3: Urocanate hydratase, gene hutU (SAR2417), UniProt Q6GEA4, EC 4.2.1.49
  4-imidazolone-5-propanoate = trans-urocanate + H2O [RHEA:13101]
  Cofactors: NAD(+)
  Location: Cytoplasm
  Evidence for the pathway: by sequence model
Step 3 of 3: Imidazolonepropionase, gene hutI (SAR2416), UniProt Q6GEA5, EC 3.5.2.7
  4-imidazolone-5-propanoate + H2O = N-formimidoyl-L-glutamate [RHEA:23660]
  Cofactors: Zn(2+), Fe(3+)
  Location: Cytoplasm
  Function: Catalyzes the hydrolytic cleavage of the carbon-nitrogen bond in imidazolone-5-propanoate to yield N-formimidoyl-L-glutamate. It is the third step in the universal histidine degradation pathway.
  Evidence for the pathway: by sequence model

Sub-pathway: L-glutamate from N-formimidoyl-L-glutamate (hydrolase route)
Step 1 of 1: Formimidoylglutamase, gene hutG (SAR2420), UniProt Q6GEA1, EC 3.5.3.8
  N-formimidoyl-L-glutamate + H2O = formamide + L-glutamate [RHEA:22492]
  Cofactors: Mn(2+)
  Function: Catalyzes the conversion of N-formimidoyl-L-glutamate to L-glutamate and formamide.
  Evidence for the pathway: by sequence model
